3-oxohexadecanoyl-acp (cpd11485) in ModelSEED biochemistry

formula C27H50N2O9PRS, charge -2, mass 609.0; SMILES *[NH2+][C@@H](COP(=O)([O-])OCC(C)(C)[C@@H](O)C(=O)NCCC(=O)NCCSC(=O)CC(=O)CCCCCCCCCCCCC)C(*)=O

Synonyms: 3-Oxohexadecanoyl-[acp]; 3-Oxohexadecanoyl-[acyl-carrier protein]; 3-oxo-palmitoyl-ACPs; 3-oxohexadecanoyl-[ACP]; O-(S-3-oxohexadecanoylpantetheine-4'-phosphoryl)-L-serine residue; O-(S-3-oxohexadecanoylpantetheine-4'-phosphoryl)-L-serine(1-) residue; O-(S-3-oxopalmitoylpantetheine-4'-phosphoryl)-L-serine(1-) residue; a 3-keto-palmitoyl-[acp]

KEGG C05762; MetaCyc 3-oxo-palmitoyl-ACPs; ChEBI 78478; BiGG 3opalmACP

Formed in:
- NADP + 2 H+ + R-3-hydroxypalmitoyl-acyl-carrierprotein- <=> NADPH + 3-oxohexadecanoyl-acp (rxn05336, EC 1.1.1.100, 2.3.1.85)
- Myristoyl-ACP + Malonyl-acyl-carrierprotein- <=> CO2 + 3-oxohexadecanoyl-acp + ACP (rxn05344, EC 2.3.1.179, 2.3.1.180)
- Malonyl-acyl-carrierprotein- + Myristoyl-ACPs <=> CO2 + 3-oxohexadecanoyl-acp + ACP (rxn25647, EC 2.3.1.41)
- NADP + R-3-Hydroxypalmitoyl-ACPs <=> NADPH + H+ + 3-oxohexadecanoyl-acp (rxn25649, EC 1.1.1.100)
- H+ + Malonyl-CoA + Myristoyl-ACPs <=> CoA + CO2 + 3-oxohexadecanoyl-acp (rxn25742, EC 2.3.1.41)
- Myristoyl-CoA + Malonyl-acyl-carrierprotein- <=> CoA + CO2 + 3-oxohexadecanoyl-acp (rxn51764)
Consumed in:
- NADPH + H+ + 3-oxohexadecanoyl-acp <=> NADP + 3-hydroxypalmitoyl-acp (rxn12944)
- H2O + 3-oxohexadecanoyl-acp <=> H+ + ACP + 3-keto palmitic acid (rxn48024)
- NADPH + H+ + 3-oxohexadecanoyl-acp <=> NADP + (3R)-hydroxyhexadecanoyl-[ACP] (rxn51457)